MNXR185833: mRNA(cytosine6666) aminohydrolase

Reaction: a uracil1498 in 16S rRNA + NH4(+) = H(+) + a cytidine1402 in 16S rRNA + H2O
Mass and charge balanced.
Compounds:
- a uracil1498 in 16S rRNA (MNXM14046; metacycM:16S-rRNA-uracil1498), C9H10N2O12P2*2, charge -2, SMILES [*]OP(=O)([O-])OC[C@H]1O[C@@H](N2C=CC(=O)NC2=O)[C@H](O)[C@@H]1OP(=O)([O-])O[*]
- NH4(+) (MNXM729302; chebi:28938), H4N, charge 1, SMILES [H][N+]([H])([H])[H]
- H(+) (MNXM1; mnx:PROTON), H, charge 1, SMILES [H+]
- a cytidine1402 in 16S rRNA (MNXM9714; metacycM:16S-rRNA-cytidine1402), C9H11N3O11P2*2, charge -2, SMILES [*]OP(=O)([O-])OC[C@H]1O[C@@H](N2C=CC(N)=NC2=O)[C@H](O)[C@@H]1OP(=O)([O-])O[*]
- H2O (WATER; mnx:WATER), H2O, charge 0, SMILES [H]O[H]
EC numbers: 3.5.4.35 (tRNA(cytosine(8)) deaminase); 3.5.4.36 (mRNA(cytosine(6666)) deaminase)

The same reaction in each source database:
- ModelSEED rxn44621 (mRNA(cytosine6666) aminohydrolase; apoB mRNA editing complex; apoB mRNA-editing enzyme catalytic polypeptide 1 (catalytic component of an RNA-editing complex)): H2O + H+ + 16S-rRNA-cytidine1402 = NH3 + 16S-rRNA-uracil1498
